# PCGF6
Type: protein
Organism: Homo sapiens
Identifier: Q9BYE7
Protein name: Polycomb group RING finger protein 6

Curated causal relations that act on it:
- Ub:E2 (complex: E2 conjugating enzyme, Ubiquitin) up-regulates the activity of PCGF6 by ubiquitination.
  Evidence (PMID 34199813; Homo sapiens): The ubiquitination process is mediated sequentially by three classes of enzymes consisting of a Ub-activating enzyme E1, a Ub-conjugating enzyme E2, and a Ub ligase E3. Ub is first activated by E1 in an adenosine 5′-triphosphate (ATP)-dependent manner t
- CDK7 (Cyclin-dependent kinase 7) acts, with unknown effect, on PCGF6 by phosphorylation at Ser30 (LPPPPPVsPPALTPA).
  Evidence (PMID 12167161; in vitro): In addition, we find that serine 32 of MBLR is specifically phosphorylated during mitosis, most likely by CDK7, a component of the basal transcriptional machinery.   These results indicate that, at least in vitro, MBLR is a substrate for CDK7 phosphorylation.